Phosphatidylserine synthase 1 (PTDSS1, UniProt P48651)

Organism: Homo sapiens
EC: 2.7.8.29;2.7.8.-

Function
Catalyzes a base-exchange reaction in which the polar head group of phosphatidylethanolamine (PE) or phosphatidylcholine (PC) is replaced by L-serine. In membranes, PTDSS1 catalyzes mainly the conversion of phosphatidylcholine. Also converts, in vitro and to a lesser extent, phosphatidylethanolamine.

Reactions catalysed
PC(16:0/16:0) => PS(16:0/16:0)